Reaction: diphosphate + all-trans-nonaprenyl diphosphate = all-trans-octaprenyl diphosphate + isopentenyl diphosphate
Mass and charge balanced.
Compounds:
- diphosphate (MNXM11; chebi:33019), HO7P2, charge -3, SMILES [H]OP(=O)([O-])OP(=O)([O-])[O-]
- all-trans-nonaprenyl diphosphate (MNXM741170; chebi:58391), C45H73O7P2, charge -3, SMILES CC(C)=CCC/C(C)=C/CC/C(C)=C/CC/C(C)=C/CC/C(C)=C/CC/C(C)=C/CC/C(C)=C/CC/C(C)=C/CC/C(C)=C/COP(=O)([O-])OP(=O)([O-])[O-]
- all-trans-octaprenyl diphosphate (MNXM1372305; chebi:57711), C40H65O7P2, charge -3, SMILES CC(C)=CCC/C(C)=C/CC/C(C)=C/CC/C(C)=C/CC/C(C)=C/CC/C(C)=C/CC/C(C)=C/CC/C(C)=C/COP(=O)([O-])OP(=O)([O-])[O-]
- isopentenyl diphosphate (MNXM83; chebi:128769), C5H9O7P2, charge -3, SMILES C=C(C)CCOP(=O)([O-])OP(=O)([O-])[O-]

The same reaction in each source database:
- KEGG: all-trans-Octaprenyl diphosphate + Isopentenyl diphosphate <=> Diphosphate + all-trans-Nonaprenyl diphosphate
- ModelSEED: Isopentenyldiphosphate + Farnesylfarnesylgeraniol = PPi + H+ + Solanesyl diphosphate

Names: (E)-octaprenyl-diphosphate:isopentenyl-diphosphate octaprenyltranstransferase; (E)-octaprenyl-diphosphate:isopentenyl-diphosphate; R07267; octaprenyltranstransferase; OPPSYN-RXN.c.plantexp.OCTAPRENYL-DIPHOSPHATE_SOLANESYL-PYROPHOSPHATE; OPPSYN-RXN.d.plantexp.OCTAPRENYL-DIPHOSPHATE_SOLANESYL-PYROPHOSPHATE; OPPSYN-RXN.r.plantexp.OCTAPRENYL-DIPHOSPHATE_SOLANESYL-PYROPHOSPHATE; all-trans-nonaprenyl-diphosphate synthase [geranyl-diphosphate specific]; all-trans-nonaprenyl-diphosphate synthase [geranylgeranyl-diphosphate specific]
EC numbers: 2.5.1.-; 2.5.1.84 (all-trans-nonaprenyl-diphosphate synthase [geranyl-diphosphate specific]); 2.5.1.85 (all-trans-nonaprenyl-diphosphate synthase [geranylgeranyl-diphosphate specific])
Source identifiers: KEGG R07267, ModelSEED rxn05028, ModelSEED rxn37610, ModelSEED rxn37611, ModelSEED rxn37612
MetaNetX MNXR110950
